Organism: Homo sapiens

Regulation collected from pathway and interaction resources:
Signalling regulators without a cited paper, each activates [this complex]: PTK2+PXN [KEGG-MEDICUS]

Intercellular roles and location: intracellular, plasma membrane

Target: TLN2+VCL
Identifier: complex of P18206_Q9Y4G6